4alpha-hydroxymethyl-4beta-methylzymosterol + 2 Fe(II)-[cytochrome b5] + O2 + 2 H(+) = 4beta-methylzymosterol-4alpha-carbaldehyde + 2 Fe(III)-[cytochrome b5] + 2 H2O
Rhea reaction RHEA:47064

Left side:
- 4alpha-hydroxymethyl-4beta-methylzymosterol [4α-hydroxymethyl-4β-methylzymosterol]: CHEBI:87289; formula C29H48O2, charge 0; SMILES CC(C)=CCC[C@@H](C)[C@H]1CC[C@H]2C3=C(CC[C@]12C)[C@@]1(C)CC[C@H](O)[C@@](C)(CO)[C@@H]1CC3
- O2 [dioxygen]: CHEBI:15379; formula O2, charge 0; SMILES O=O
- 2 x Fe(II)-[cytochrome b5]: GENERIC:10438; reactive part Fe(2+) (CHEBI:29033)
- 2 x H(+) [hydron]: CHEBI:15378; formula H, charge 1; SMILES [H+]
Right side:
- 4beta-methylzymosterol-4alpha-carbaldehyde [4β-methylzymosterol-4-carbaldehyde]: CHEBI:87287; formula C29H46O2, charge 0; SMILES CC(C)=CCC[C@@H](C)[C@H]1CC[C@H]2C3=C(CC[C@]12C)[C@@]1(C)CC[C@H](O)[C@@](C)(C=O)[C@@H]1CC3
- 2 x Fe(III)-[cytochrome b5]: GENERIC:10439; reactive part Fe(3+) (CHEBI:29034)
- 2 x H2O [water]: CHEBI:15377; formula H2O, charge 0; SMILES O
Reaction SMILES (left to right): [H][C@@]12CCC3=C(CC[C@@]4(C)[C@@]3([H])CC[C@]4([H])[C@H](C)CCC=C(C)C)[C@@]1(C)CC[C@H](O)[C@@]2(C)CO.[Fe+2].[Fe+2].O=O.[H+].[H+]>>[H]C(=O)[C@]1(C)[C@@H](O)CC[C@]2(C)C3=C(CC[C@]21[H])[C@]1([H])CC[C@]([H])([C@H](C)CCC=C(C)C)[C@@]1(C)CC3.[Fe+3].[Fe+3].[H]O[H].[H]O[H]
Status: approved, chemically balanced.

Literature: PMID:23583456, PMID:21285510
